Automatic matches of the figure's words to Homo sapiens gene names (unchecked): MET

Caption: Key factors and pathways in the progression of MAFLD. Infographic depicts liver disease progression through four stages. MAFL linked to lifestyle, genetic predisposition, and dietary factors while MASH associated with obesity and oxidative stress via ROS. Cirrhosis involves inflammatory mediators (TNF-α, IL-6) and fibrosis, and HCC arises from mutations and virus infections, illustrating diverse elements driving hepatic disease progression
Paper: Unlocking the benefits of aerobic exercise for MAFLD: a comprehensive mechanistic analysis. Wenting Zhang, et al. J Transl Med. 2026;24(NA). PMC12802310, F1
Pathway figure: Key factors and pathways in the progression of MAFLD
